MNXR187512: reaction in the MetaNetX namespace

Reaction: (2S)-7-methylcarthamidin + Flavin + H2O = (2S)-sakuranetin + Reduced flavin + O2
Not balanced or not checked.
Compounds:
- (2S)-7-methylcarthamidin (MNXM148984; chebi:192815), C16H14O6, charge 0, SMILES COC1=C(O)C(O)=C2C(=O)C[C@@H](C3=CC=C(O)C=C3)OC2=C1
- Flavin (MNXM729101; seedM:cpd11630), C12H9N4O2*, charge 0, SMILES [*]N1C2=CC(C)=C(C)C=C2N=C2C(=O)NC(=O)N=C21
- H2O (WATER; mnx:WATER), H2O, charge 0, SMILES [H]O[H]
- (2S)-sakuranetin (MNXM4915; chebi:28927), C16H14O5, charge 0, SMILES COC1=CC(O)=C2C(=O)C[C@@H](C3=CC=C(O)C=C3)OC2=C1
- Reduced flavin (MNXM728242; seedM:cpd21035), C12H11N4O2*, charge 0, SMILES [*]N1C2=CC(C)=C(C)C=C2NC2C(=O)NC(=O)N=C21
- O2 (MNXM735438; chebi:15379), O2, charge 0, SMILES O=O

The same reaction in each source database:
- ModelSEED rxn47560: O2 + Sakuranetin + Reduced flavin = H2O + H+ + Flavin + 5,6-dihydroxy-2-(4-hydroxyphenyl)-7-methoxy-3,4-
